# Putative colanic acid biosynthesis glycosyl transferase WcaA (wcaA, b2059, UniProt P77414)

Organism: Escherichia coli K-12 MG1655
General function: slime layer polysaccharide biosynthetic process

## Gene Ontology
Function: lipopolysaccharide biosynthetic process; slime layer polysaccharide biosynthetic process; transferase activity